Organism: Homo sapiens
Source: CollecTRI2
Regulator class: candidate transcription cofactor
Content: signed links from curated resources and from text mining of abstracts (ExTRI2); counts in brackets are statements of an increase or a decrease

Activated targets (3):
- CCNA2 (cyclin A2): ExTRI2; PMID 37254219
- CD274 (CD274 molecule): ExTRI2; PMID 38029539
- MAD2L1 (mitotic arrest deficient 2 like 1): ExTRI2; PMID 37254219

Targets with no sign in the literature, given a positive sign by the database's default rules (2):
- FGF8 (fibroblast growth factor 8): ExTRI2; PMID 11722795, 9177783
- PRDM16 (PR/SET domain 16): ExTRI2; PMID 35346213

Regulator: NPM3 (nucleophosmin/nucleoplasmin 3)
